Curated chemical-gene interactions, Comparative Toxicogenomics Database (part 6 of 9)
Organism: Rattus norvegicus

- [the compound co-treated with perfluorooctanoic acid] results in decreased expression of MLIP mRNA (PMID 35163327)
- [the compound co-treated with perfluorooctanoic acid] results in decreased expression of MLLT10 mRNA (PMID 35163327)
- [the compound co-treated with perfluorooctanoic acid] results in decreased expression of MLPH mRNA (PMID 35163327)
- [the compound co-treated with perfluorooctanoic acid] results in increased expression of MMD mRNA (PMID 35163327)
- [the compound co-treated with perfluorooctanoic acid] results in decreased expression of MMP16 mRNA (PMID 35163327)
- [the compound co-treated with perfluorooctanoic acid] results in decreased expression of MMP17 mRNA (PMID 35163327)
- [the compound co-treated with perfluorooctanoic acid] results in increased expression of MMP23 mRNA (PMID 35163327)
- [the compound co-treated with perfluorooctanoic acid] results in decreased expression of MMP27 mRNA (PMID 35163327)
- [the compound co-treated with perfluorooctanoic acid] results in increased expression of MMP28 mRNA (PMID 35163327)
- [the compound co-treated with perfluorooctanoic acid] results in increased expression of MMP9 mRNA (PMID 35163327)
- [the compound co-treated with perfluorooctanoic acid] results in decreased expression of MMRN1 mRNA (PMID 35163327)
- [the compound co-treated with perfluorooctanoic acid] results in increased expression of MMRN2 mRNA (PMID 35163327)
- [the compound co-treated with perfluorooctanoic acid] results in increased expression of MOCS2 mRNA (PMID 35163327)
- [the compound co-treated with perfluorooctanoic acid] affects the expression of MPC2 mRNA (PMID 35163327)
- [the compound co-treated with perfluorooctanoic acid] results in increased expression of MPP3 mRNA (PMID 35163327)
- [the compound co-treated with perfluorooctanoic acid] affects the expression of MPZ mRNA (PMID 35163327)
- [the compound co-treated with perfluorooctanoic acid] results in decreased expression of MPZL2 mRNA (PMID 35163327)
- [the compound co-treated with perfluorooctanoic acid] results in decreased expression of MR1 mRNA (PMID 35163327)
- [the compound co-treated with perfluorooctanoic acid] results in increased expression of MRAP mRNA (PMID 35163327)
- [the compound co-treated with perfluorooctanoic acid] results in decreased expression of MRM2 mRNA (PMID 35163327)
- [the compound co-treated with perfluorooctanoic acid] results in increased expression of MRPL33 mRNA (PMID 35163327)
- [the compound co-treated with perfluorooctanoic acid] results in decreased expression of MRPL50 mRNA (PMID 35163327)
- [the compound co-treated with perfluorooctanoic acid] results in decreased expression of MSI1 mRNA (PMID 35163327)
- [the compound co-treated with perfluorooctanoic acid] results in increased expression of MST1 mRNA (PMID 35163327)
- [the compound co-treated with perfluorooctanoic acid] results in decreased expression of MSTN mRNA (PMID 35163327)
- [the compound co-treated with perfluorooctanoic acid] results in decreased expression of MSX2 mRNA (PMID 35163327)
- [the compound co-treated with perfluorooctanoic acid] results in increased expression of MT1 mRNA (PMID 35163327)
- [the compound co-treated with perfluorooctanoic acid] results in increased expression of MT1M mRNA (PMID 35163327)
- [the compound co-treated with perfluorooctanoic acid] results in increased expression of MT2A mRNA (PMID 35163327)
- [the compound co-treated with perfluorooctanoic acid] results in increased expression of MT3 mRNA (PMID 35163327)
- [the compound co-treated with perfluorooctanoic acid] results in decreased expression of MT4 mRNA (PMID 35163327)
- [the compound co-treated with perfluorooctanoic acid] results in increased expression of MTCH2 mRNA (PMID 35163327)
- [the compound co-treated with perfluorooctanoic acid] results in decreased expression of MTSS1 mRNA (PMID 35163327)
- [the compound co-treated with perfluorooctanoic acid] results in decreased expression of MTX2 mRNA (PMID 35163327)
- [the compound co-treated with perfluorooctanoic acid] results in increased expression of MX1 mRNA (PMID 35163327)
- [the compound co-treated with perfluorooctanoic acid] results in increased expression of MXRA8 mRNA (PMID 35163327)
- [the compound co-treated with perfluorooctanoic acid] results in decreased expression of MYADML2 mRNA (PMID 35163327)
- [the compound co-treated with perfluorooctanoic acid] results in decreased expression of MYB mRNA (PMID 35163327)
- [the compound co-treated with perfluorooctanoic acid] results in decreased expression of MYBPC1 mRNA (PMID 35163327)
- [the compound co-treated with perfluorooctanoic acid] results in decreased expression of MYBPC2 mRNA (PMID 35163327)
- [the compound co-treated with perfluorooctanoic acid] results in decreased expression of MYBPH mRNA (PMID 35163327)
- [the compound co-treated with perfluorooctanoic acid] results in decreased expression of MYC mRNA (PMID 35163327)
- [the compound co-treated with perfluorooctanoic acid] results in increased expression of MYC mRNA (PMID 35163327)
- [the compound co-treated with perfluorooctanoic acid] results in decreased expression of MYF6 mRNA (PMID 35163327)
- [the compound co-treated with perfluorooctanoic acid] results in decreased expression of MYH10 mRNA (PMID 35163327)
- [the compound co-treated with perfluorooctanoic acid] affects the expression of MYH11 mRNA (PMID 35163327)
- [the compound co-treated with perfluorooctanoic acid] results in decreased expression of MYH14 mRNA (PMID 35163327)
- [the compound co-treated with perfluorooctanoic acid] results in decreased expression of MYH2 mRNA (PMID 35163327)
- [the compound co-treated with perfluorooctanoic acid] results in decreased expression of MYH3 mRNA (PMID 35163327)
- [the compound co-treated with perfluorooctanoic acid] results in decreased expression of MYH8 mRNA (PMID 35163327)
- [the compound co-treated with perfluorooctanoic acid] results in decreased expression of MYL1 mRNA (PMID 35163327)
- [the compound co-treated with perfluorooctanoic acid] results in increased expression of MYL4 mRNA (PMID 35163327)
- [the compound co-treated with perfluorooctanoic acid] results in decreased expression of MYLK mRNA (PMID 35163327)
- [the compound co-treated with perfluorooctanoic acid] results in decreased expression of MYLK2 mRNA (PMID 35163327)
- [the compound co-treated with perfluorooctanoic acid] results in decreased expression of MYLK4 mRNA (PMID 35163327)
- [the compound co-treated with perfluorooctanoic acid] results in decreased expression of MYLPF mRNA (PMID 35163327)
- [the compound co-treated with perfluorooctanoic acid] results in decreased expression of MYO18B mRNA (PMID 35163327)
- [the compound co-treated with perfluorooctanoic acid] results in increased expression of MYO1C mRNA (PMID 35163327)
- [the compound co-treated with perfluorooctanoic acid] results in decreased expression of MYOD1 mRNA (PMID 35163327)
- [the compound co-treated with perfluorooctanoic acid] results in decreased expression of MYOG mRNA (PMID 35163327)
- [the compound co-treated with perfluorooctanoic acid] results in decreased expression of MYOM1 mRNA (PMID 35163327)
- [the compound co-treated with perfluorooctanoic acid] results in decreased expression of MYOM2 mRNA (PMID 35163327)
- [the compound co-treated with perfluorooctanoic acid] results in decreased expression of MYOM3 mRNA (PMID 35163327)
- [the compound co-treated with perfluorooctanoic acid] results in decreased expression of MYOZ1 mRNA (PMID 35163327)
- [the compound co-treated with perfluorooctanoic acid] results in decreased expression of MYOZ2 mRNA (PMID 35163327)
- [the compound co-treated with perfluorooctanoic acid] results in decreased expression of MYOZ3 mRNA (PMID 35163327)
- [the compound co-treated with perfluorooctanoic acid] results in decreased expression of MYPN mRNA (PMID 35163327)
- [the compound co-treated with perfluorooctanoic acid] results in decreased expression of NAA50 mRNA (PMID 35163327)
- [the compound co-treated with perfluorooctanoic acid] results in decreased expression of NANS mRNA (PMID 35163327)
- [the compound co-treated with perfluorooctanoic acid] results in increased expression of NAPSA mRNA (PMID 35163327)
- [the compound co-treated with perfluorooctanoic acid] results in decreased expression of NARF mRNA (PMID 35163327)
- [the compound co-treated with perfluorooctanoic acid] results in decreased expression of NAV2 mRNA (PMID 35163327)
- [the compound co-treated with perfluorooctanoic acid] results in increased expression of NBL1 mRNA (PMID 35163327)
- [the compound co-treated with perfluorooctanoic acid] results in decreased expression of NCALD mRNA (PMID 35163327)
- [the compound co-treated with perfluorooctanoic acid] results in increased expression of NCMAP mRNA (PMID 35163327)
- [the compound co-treated with perfluorooctanoic acid] results in increased expression of NDFIP1 mRNA (PMID 35163327)
- [the compound co-treated with perfluorooctanoic acid] results in increased expression of NDN mRNA (PMID 35163327)
- [the compound co-treated with perfluorooctanoic acid] affects the expression of NDUFA2 mRNA (PMID 35163327)
- [the compound co-treated with perfluorooctanoic acid] results in decreased expression of NDUFAF6 mRNA (PMID 35163327)
- [the compound co-treated with perfluorooctanoic acid] affects the expression of NDUFB6 mRNA (PMID 35163327)
- [the compound co-treated with perfluorooctanoic acid] results in decreased expression of NDUFC1 mRNA (PMID 35163327)
- [the compound co-treated with perfluorooctanoic acid] results in increased expression of NDUFC1 mRNA (PMID 35163327)
- [the compound co-treated with perfluorooctanoic acid] results in decreased expression of NDUFS8 mRNA (PMID 35163327)
- [the compound co-treated with perfluorooctanoic acid] results in decreased expression of NEB mRNA (PMID 35163327)
- [the compound co-treated with perfluorooctanoic acid] results in increased expression of NECAB2 mRNA (PMID 35163327)
- [the compound co-treated with perfluorooctanoic acid] results in decreased expression of NECTIN1 mRNA (PMID 35163327)
- [the compound co-treated with perfluorooctanoic acid] results in increased expression of NEDD4L mRNA (PMID 35163327)
- [the compound co-treated with perfluorooctanoic acid] results in increased expression of NELL1 mRNA (PMID 35163327)
- [the compound co-treated with perfluorooctanoic acid] results in decreased expression of NEU2 mRNA (PMID 35163327)
- [the compound co-treated with perfluorooctanoic acid] results in decreased expression of NEURL1 mRNA (PMID 35163327)
- [the compound co-treated with perfluorooctanoic acid] results in increased expression of NEURL1B mRNA (PMID 35163327)
- [the compound co-treated with perfluorooctanoic acid] results in decreased expression of NEXMIF mRNA (PMID 35163327)
- [the compound co-treated with perfluorooctanoic acid] results in decreased expression of NEXN mRNA (PMID 35163327)
- [the compound co-treated with perfluorooctanoic acid] results in decreased expression of NFIL3 mRNA (PMID 35163327)
- [the compound co-treated with perfluorooctanoic acid] results in decreased expression of NFKBID mRNA (PMID 35163327)
- [the compound co-treated with perfluorooctanoic acid] results in increased expression of NGFR mRNA (PMID 35163327)
- [the compound co-treated with perfluorooctanoic acid] results in decreased expression of NHERF4 mRNA (PMID 35163327)
- [the compound co-treated with perfluorooctanoic acid] results in increased expression of NID2 mRNA (PMID 35163327)
- [the compound co-treated with perfluorooctanoic acid] results in decreased expression of NINL mRNA (PMID 35163327)
- [the compound co-treated with perfluorooctanoic acid] results in decreased expression of NIPAL4 mRNA (PMID 35163327)
- [the compound co-treated with perfluorooctanoic acid] results in decreased expression of NKD2 mRNA (PMID 35163327)
- [the compound co-treated with perfluorooctanoic acid] results in decreased expression of NLGN2 mRNA (PMID 35163327)
- [the compound co-treated with perfluorooctanoic acid] results in decreased expression of NLRX1 mRNA (PMID 35163327)
- [the compound co-treated with perfluorooctanoic acid] results in decreased expression of NMRK2 mRNA (PMID 35163327)
- [the compound co-treated with perfluorooctanoic acid] results in decreased expression of NMUR2 mRNA (PMID 35163327)
- [the compound co-treated with perfluorooctanoic acid] results in increased expression of NNAT mRNA (PMID 35163327)
- [the compound co-treated with perfluorooctanoic acid] results in increased expression of NNMT mRNA (PMID 35163327)
- [the compound co-treated with perfluorooctanoic acid] results in increased expression of NOD1 mRNA (PMID 35163327)
- [the compound co-treated with perfluorooctanoic acid] results in increased expression of NOL3 mRNA (PMID 35163327)
- [the compound co-treated with perfluorooctanoic acid] results in decreased expression of NOL4L mRNA (PMID 35163327)
- [the compound co-treated with perfluorooctanoic acid] results in decreased expression of NOS1 mRNA (PMID 35163327)
- [the compound co-treated with perfluorooctanoic acid] results in increased expression of NOS3 mRNA (PMID 35163327)
- [the compound co-treated with perfluorooctanoic acid] results in decreased expression of NOXA1 mRNA (PMID 35163327)
- [the compound co-treated with perfluorooctanoic acid] results in decreased expression of NPAS2 mRNA (PMID 35163327)
- [the compound co-treated with perfluorooctanoic acid] results in decreased expression of NPAS4 mRNA (PMID 35163327)
- [the compound co-treated with perfluorooctanoic acid] results in decreased expression of NPB mRNA (PMID 35163327)
- [the compound co-treated with perfluorooctanoic acid] results in decreased expression of NPNT mRNA (PMID 35163327)
- [the compound co-treated with perfluorooctanoic acid] results in decreased expression of NPPC mRNA (PMID 35163327)
- [the compound co-treated with perfluorooctanoic acid] results in increased expression of NPR1 mRNA (PMID 35163327)
- [the compound co-treated with perfluorooctanoic acid] results in increased expression of NPR3 mRNA (PMID 35163327)
- [the compound co-treated with perfluorooctanoic acid] results in decreased expression of NPTX2 mRNA (PMID 35163327)
- [the compound co-treated with perfluorooctanoic acid] results in decreased expression of NPW mRNA (PMID 35163327)
- [the compound co-treated with perfluorooctanoic acid] results in increased expression of NPY mRNA (PMID 35163327)
- [the compound co-treated with perfluorooctanoic acid] results in increased expression of NPY1R mRNA (PMID 35163327)
- [the compound co-treated with perfluorooctanoic acid] results in increased expression of NQO2 mRNA (PMID 35163327)
- [the compound co-treated with perfluorooctanoic acid] results in increased expression of NR1D1 mRNA (PMID 35163327)
- [the compound co-treated with perfluorooctanoic acid] results in increased expression of NR1D2 mRNA (PMID 35163327)
- [the compound co-treated with perfluorooctanoic acid] results in decreased expression of NRAP mRNA (PMID 35163327)
- [the compound co-treated with perfluorooctanoic acid] results in increased expression of NRARP mRNA (PMID 35163327)
- [the compound co-treated with perfluorooctanoic acid] results in decreased expression of NRBP2 mRNA (PMID 35163327)
- [the compound co-treated with perfluorooctanoic acid] results in decreased expression of NRCAM mRNA (PMID 35163327)
- [the compound co-treated with perfluorooctanoic acid] results in decreased expression of NREP mRNA (PMID 35163327)
- [the compound co-treated with perfluorooctanoic acid] results in decreased expression of NRG1 mRNA (PMID 35163327)
- [the compound co-treated with perfluorooctanoic acid] results in increased expression of NRG1 mRNA (PMID 35163327)
- [the compound co-treated with perfluorooctanoic acid] results in decreased expression of NRG2 mRNA (PMID 35163327)
- [the compound co-treated with perfluorooctanoic acid] results in increased expression of NRG2 mRNA (PMID 35163327)
- [the compound co-treated with perfluorooctanoic acid] results in increased expression of NRK mRNA (PMID 35163327)
- [the compound co-treated with perfluorooctanoic acid] results in increased expression of NRP1 mRNA (PMID 35163327)
- [the compound co-treated with perfluorooctanoic acid] results in increased expression of NRROS mRNA (PMID 35163327)
- [the compound co-treated with perfluorooctanoic acid] results in decreased expression of NRSN1 mRNA (PMID 35163327)
- [the compound co-treated with perfluorooctanoic acid] results in decreased expression of NSG1 mRNA (PMID 35163327)
- [the compound co-treated with perfluorooctanoic acid] results in decreased expression of NSG2 mRNA (PMID 35163327)
- [the compound co-treated with perfluorooctanoic acid] results in decreased expression of NSMF mRNA (PMID 35163327)
- [the compound co-treated with perfluorooctanoic acid] results in decreased expression of NT5C1A mRNA (PMID 35163327)
- [the compound co-treated with perfluorooctanoic acid] results in increased expression of NTNG2 mRNA (PMID 35163327)
- [the compound co-treated with perfluorooctanoic acid] results in increased expression of NTRK2 mRNA (PMID 35163327)
- [the compound co-treated with perfluorooctanoic acid] results in increased expression of NTRK3 mRNA (PMID 35163327)
- [the compound co-treated with perfluorooctanoic acid] results in decreased expression of NUBPL mRNA (PMID 35163327)
- [the compound co-treated with perfluorooctanoic acid] results in decreased expression of NUDCD2 mRNA (PMID 35163327)
- [the compound co-treated with perfluorooctanoic acid] results in decreased expression of NUDT16L1 mRNA (PMID 35163327)
- [the compound co-treated with perfluorooctanoic acid] results in increased expression of NUDT18 mRNA (PMID 35163327)
- [the compound co-treated with perfluorooctanoic acid] results in increased expression of NXPH1 mRNA (PMID 35163327)
- [the compound co-treated with perfluorooctanoic acid] results in decreased expression of NXPH3 mRNA (PMID 35163327)
- [the compound co-treated with perfluorooctanoic acid] results in increased expression of NXPH3 mRNA (PMID 35163327)
- [the compound co-treated with perfluorooctanoic acid] results in increased expression of OAF mRNA (PMID 35163327)
- [the compound co-treated with perfluorooctanoic acid] results in decreased expression of OAZ2 mRNA (PMID 35163327)
- [the compound co-treated with perfluorooctanoic acid] results in decreased expression of OBSCN mRNA (PMID 35163327)
- [the compound co-treated with perfluorooctanoic acid] results in decreased expression of OBSL1 mRNA (PMID 35163327)
- [the compound co-treated with perfluorooctanoic acid] results in decreased expression of OLFM2 mRNA (PMID 35163327)
- [the compound co-treated with perfluorooctanoic acid] results in decreased expression of OPCML mRNA (PMID 35163327)
- [the compound co-treated with perfluorooctanoic acid] results in decreased expression of ORAI2 mRNA (PMID 35163327)
- [the compound co-treated with perfluorooctanoic acid] results in increased expression of OSGIN2 mRNA (PMID 35163327)
- [the compound co-treated with perfluorooctanoic acid] results in increased expression of OSMR mRNA (PMID 35163327)
- [the compound co-treated with perfluorooctanoic acid] results in decreased expression of OSR1 mRNA (PMID 35163327)
- [the compound co-treated with perfluorooctanoic acid] results in increased expression of OSTF1 mRNA (PMID 35163327)
- [the compound co-treated with perfluorooctanoic acid] results in decreased expression of OTOS mRNA (PMID 35163327)
- [the compound co-treated with perfluorooctanoic acid] results in increased expression of OXCT1 mRNA (PMID 35163327)
- [the compound co-treated with perfluorooctanoic acid] results in increased expression of OXTR mRNA (PMID 35163327)
- [the compound co-treated with perfluorooctanoic acid] results in increased expression of P2RX1 mRNA (PMID 35163327)
- [the compound co-treated with perfluorooctanoic acid] results in increased expression of P2RX2 mRNA (PMID 35163327)
- [the compound co-treated with perfluorooctanoic acid] results in increased expression of P2RX4 mRNA (PMID 35163327)
- [the compound co-treated with perfluorooctanoic acid] results in decreased expression of P2RX6 mRNA (PMID 35163327)
- [the compound co-treated with perfluorooctanoic acid] results in increased expression of P2RX7 mRNA (PMID 35163327)
- [the compound co-treated with perfluorooctanoic acid] results in increased expression of P4HA2 mRNA (PMID 35163327)
- [the compound co-treated with perfluorooctanoic acid] results in decreased expression of PADI1 mRNA (PMID 35163327)
- [the compound co-treated with perfluorooctanoic acid] results in decreased expression of PADI3 mRNA (PMID 35163327)
- [the compound co-treated with perfluorooctanoic acid] results in decreased expression of PAFAH1B3 mRNA (PMID 35163327)
- [the compound co-treated with perfluorooctanoic acid] results in decreased expression of PAG1 mRNA (PMID 35163327)
- [the compound co-treated with perfluorooctanoic acid] results in decreased expression of PAK1 mRNA (PMID 35163327)
- [the compound co-treated with perfluorooctanoic acid] results in increased expression of PALMD mRNA (PMID 35163327)
- [the compound co-treated with perfluorooctanoic acid] affects the expression of PAM16 mRNA (PMID 35163327)
- [the compound co-treated with perfluorooctanoic acid] results in decreased expression of PANK3 mRNA (PMID 35163327)
- [the compound co-treated with perfluorooctanoic acid] results in decreased expression of PANX2 mRNA (PMID 35163327)
- [the compound co-treated with perfluorooctanoic acid] results in increased expression of PANX2 mRNA (PMID 35163327)
- [the compound co-treated with perfluorooctanoic acid] results in decreased expression of PARD6G mRNA (PMID 35163327)
- [the compound co-treated with perfluorooctanoic acid] results in increased expression of PC mRNA (PMID 35163327)
- [the compound co-treated with perfluorooctanoic acid] results in increased expression of PCDH1 mRNA (PMID 35163327)
- [the compound co-treated with perfluorooctanoic acid] results in increased expression of PCDH12 mRNA (PMID 35163327)
- [the compound co-treated with perfluorooctanoic acid] results in increased expression of PCDH20 mRNA (PMID 35163327)
- [the compound co-treated with perfluorooctanoic acid] results in decreased expression of PCDHB7 mRNA (PMID 35163327)
- [the compound co-treated with perfluorooctanoic acid] results in decreased expression of PCGF2 mRNA (PMID 35163327)
- [the compound co-treated with perfluorooctanoic acid] results in increased expression of PCGF2 mRNA (PMID 35163327)
- [the compound co-treated with perfluorooctanoic acid] results in decreased expression of PCLO mRNA (PMID 35163327)
- [the compound co-treated with perfluorooctanoic acid] results in increased expression of PCLO mRNA (PMID 35163327)
- [the compound co-treated with perfluorooctanoic acid] results in decreased expression of PCNX2 mRNA (PMID 35163327)
- [the compound co-treated with perfluorooctanoic acid] results in increased expression of PCOLCE mRNA (PMID 35163327)
- [the compound co-treated with perfluorooctanoic acid] results in increased expression of PCP4 mRNA (PMID 35163327)
- [the compound co-treated with perfluorooctanoic acid] results in decreased expression of PCSK1 mRNA (PMID 35163327)
- [the compound co-treated with perfluorooctanoic acid] results in increased expression of PCSK2 mRNA (PMID 35163327)
- [the compound co-treated with perfluorooctanoic acid] results in increased expression of PCSK6 mRNA (PMID 35163327)
- [the compound co-treated with perfluorooctanoic acid] results in decreased expression of PCYOX1L mRNA (PMID 35163327)
- [the compound co-treated with perfluorooctanoic acid] results in increased expression of PDE1B mRNA (PMID 35163327)
- [the compound co-treated with perfluorooctanoic acid] results in decreased expression of PDE1C mRNA (PMID 35163327)
- [the compound co-treated with perfluorooctanoic acid] results in increased expression of PDE2A mRNA (PMID 35163327)
- [the compound co-treated with perfluorooctanoic acid] results in increased expression of PDE3B mRNA (PMID 35163327)
- [the compound co-treated with perfluorooctanoic acid] results in decreased expression of PDE4D mRNA (PMID 35163327)
- [the compound co-treated with perfluorooctanoic acid] results in decreased expression of PDE4DIP mRNA (PMID 35163327)
- [the compound co-treated with perfluorooctanoic acid] results in increased expression of PDE9A mRNA (PMID 35163327)
- [the compound co-treated with perfluorooctanoic acid] results in increased expression of PDGFD mRNA (PMID 35163327)
- [the compound co-treated with perfluorooctanoic acid] results in increased expression of PDHA1 mRNA (PMID 35163327)
- [the compound co-treated with perfluorooctanoic acid] results in decreased expression of PDK3 mRNA (PMID 35163327)
- [the compound co-treated with perfluorooctanoic acid] results in decreased expression of PDK4 mRNA (PMID 35163327)
- [the compound co-treated with perfluorooctanoic acid] results in increased expression of PDLIM2 mRNA (PMID 35163327)
- [the compound co-treated with perfluorooctanoic acid] results in decreased expression of PDLIM3 mRNA (PMID 35163327)
- [the compound co-treated with perfluorooctanoic acid] results in increased expression of PEMT mRNA (PMID 35163327)
- [the compound co-treated with perfluorooctanoic acid] results in increased expression of PER3 mRNA (PMID 35163327)
- [the compound co-treated with perfluorooctanoic acid] results in decreased expression of PERM1 mRNA (PMID 35163327)
- [the compound co-treated with perfluorooctanoic acid] results in decreased expression of PEX11B mRNA (PMID 35163327)
- [the compound co-treated with perfluorooctanoic acid] results in decreased expression of PEX11G mRNA (PMID 35163327)
- [the compound co-treated with perfluorooctanoic acid] results in increased expression of PFKFB3 mRNA (PMID 35163327)
- [the compound co-treated with perfluorooctanoic acid] results in decreased expression of PFKM mRNA (PMID 35163327)
- [the compound co-treated with perfluorooctanoic acid] results in decreased expression of PGAM2 mRNA (PMID 35163327)
- [the compound co-treated with perfluorooctanoic acid] results in decreased expression of PGAP1 mRNA (PMID 35163327)
- [the compound co-treated with perfluorooctanoic acid] results in increased expression of PGF mRNA (PMID 35163327)
- [the compound co-treated with perfluorooctanoic acid] results in decreased expression of PGK1 mRNA (PMID 35163327)
- [the compound co-treated with perfluorooctanoic acid] results in decreased expression of PGM1 mRNA (PMID 35163327)
- [the compound co-treated with perfluorooctanoic acid] results in decreased expression of PGM3 mRNA (PMID 35163327)
- [the compound co-treated with perfluorooctanoic acid] results in decreased expression of PGR mRNA (PMID 35163327)
- [the compound co-treated with perfluorooctanoic acid] results in increased expression of PGRMC2 mRNA (PMID 35163327)
- [the compound co-treated with perfluorooctanoic acid] results in increased expression of PHC3 mRNA (PMID 35163327)

Compound: Zeranol (MeSH D015029)
